MNXR130582: 21-hydroxysteroid dehydrogenase (NAD(+))

Reaction: NADH + 21-Dehydrocorticosterone + H(+) = corticosterone + NAD(+)
Mass and charge balanced.
Compounds:
- NADH (MNXM10; chebi:57945), C21H27N7O14P2, charge -2, SMILES NC(=O)C1=CN([C@@H]2O[C@H](COP(=O)([O-])OP(=O)([O-])OC[C@H]3O[C@@H](N4C=NC5=C4N=CN=C5N)[C@H](O)[C@@H]3O)[C@@H](O)[C@H]2O)C=CC1
- 21-Dehydrocorticosterone (MNXM164171; sabiorkM:26669), C21H28O4, charge 0, SMILES C[C@]12C[C@H](O)[C@H]3[C@@H](CCC4=CC(=O)CC[C@@]43C)[C@@H]1CC[C@@H]2C(=O)C=O
- H(+) (MNXM1; mnx:PROTON), H, charge 1, SMILES [H+]
- corticosterone (MNXM730568; chebi:16827), C21H30O4, charge 0, SMILES C[C@]12C[C@H](O)[C@H]3[C@@H](CCC4=CC(=O)CC[C@@]43C)[C@@H]1CC[C@@H]2C(=O)CO
- NAD(+) (MNXM8; chebi:57540), C21H26N7O14P2, charge -1, SMILES NC(=O)C1=CC=C[N+]([C@@H]2O[C@H](COP(=O)([O-])OP(=O)([O-])OC[C@H]3O[C@@H](N4C=NC5=C4N=CN=C5N)[C@H](O)[C@@H]3O)[C@@H](O)[C@H]2O)=C1
EC numbers: 1.1.1.150 (21-hydroxysteroid dehydrogenase (NAD(+)))

The same reaction in each source database:
- SABIO-RK 11541: NADH + H+ + 21-Dehydrocorticosterone = NAD+ + Corticosterone
